Reaction: Glycerate 3-phosphate + (R)-ATP-alpha-S <-> Glycerate 1,3-bisphosphate + (R)-ADP-alpha-S (SABIO-RK)

Saccharomyces cerevisiae: phosphoglycerate kinase (EC 2.7.2.3), PGK1 (P00560). Source: Reactivity and metal-dependent stereospecificity of the phosphorothioate analogs of ADP and ATP and reactivity of Cr(III)ATP in the 3-phosphoglycerate kinase reaction. Structure of the metal nucleotide substrates (PMID 7045111).
  Glycerate 3-phosphate + (R)-ATP-alpha-S => Glycerate 1,3-bisphosphate + (R)-ADP-alpha-S; cofactor Mg2+; pH 7.6; Vmax 1.633e-05 mol s^-1 g^-1, concentration(Glycerate 3-phosphate) 0.01 M, Km((R)-ATP-alpha-S) 0.00059 M, concentration((R)-ATP-alpha-S) 5e-05 to 0.001 M
  (R)-ATP-alpha-S + Glycerate 3-phosphate => Glycerate 1,3-bisphosphate + (R)-ADP-alpha-S; cofactor Co2+; pH 7.6; Vmax 0.003167 mol s^-1 g^-1, concentration(Glycerate 3-phosphate) 0.01 M, concentration((R)-ATP-alpha-S) 5e-05 to 0.001 M, Km((R)-ATP-alpha-S) 0.00044 M
  Glycerate 3-phosphate + (R)-ATP-alpha-S => (R)-ADP-alpha-S + Glycerate 1,3-bisphosphate; cofactor Zn2+; pH 7.6; Km((R)-ATP-alpha-S) 0.001 M, Vmax 0.003333 mol s^-1 g^-1, concentration(Glycerate 3-phosphate) 0.01 M, concentration((R)-ATP-alpha-S) 5e-05 to 0.001 M